# The Centipede Toxin (RhTx) Family (TC 8.B.41)

Transporter Classification Database family. Class 8: Accessory Factors Involved in Transport; subclass 8.B: Ribosomally synthesized protein/peptide toxins/agonists that target channels and carriers. 2 transport systems.

8.B.41.1.1  Tau-scoloptoxin(04)-Sm1b or RhTx of 69 aas and 1 N-terminal TMS. It is an extremely potent potentiator of TRPV1 (EC(50) = 521.5 nM). It strongly promotes the heat activation process by downshifting the activation threshold temperature by preferably binding to the activated channel, promoting its opening. Holding the channel closed by cooling prevents binding of this toxin, leaving it ineffective. The toxin binds to the charge-rich outer pore region of the channel where it directly interacts with the pore helix and turret, two adjacent structural elements known to be critical for activation gating of TRPV1. In vivo, it induces pain in mice after intraplantar injection (Lee et al. 2015; Yang et al. 2015). The 3-D structure is known (PD# 2MVA-A). It does not act on mNav1.5/SCN5A, mNav1.7/SCN9A, tetrodotoxin-sensitive and -resistant Nav, mKv1.1/KCNA1, mKv2.1/KCNB1, mKv4.1/KCND1, high voltage activated Cav, low voltage activated Cav, TRPV2, TRPV3 and TRPV4 (Yang et al. 2015).
  Example: RhTx of Scolopendra subspinipes (Vietnamese centipede)
  Protein: AKN58847 - AKN58847.1 RhTx - Scolopendra subspinipes - 1 TMS

8.B.41.1.2  Kappa-scoloptoxin(04)-Ssd1b of 67 aas and 1 N-terminal TMS.
  Example: κ-Scoloptoxin of Scolopendra dehaani (Thai centipede) (Scolopendra subspinipes dehaani)
  Protein: P0DPV4 - Kappa-scoloptoxin(04)-Ssd1b - Scolopendra dehaani (Thai centipede) (Scolopendra subspinipes dehaani) - Secreted